Organism: Pyrobaculum arsenaticum (strain DSM 13514 / JCM 11321 / PZ6)

Sub-pathway: (S)-dihydroorotate from bicarbonate
Step 2 of 3: Aspartate carbamoyltransferase catalytic subunit, gene pyrB (Pars_0028), UniProt A4WGX8, EC 2.1.3.2
  carbamoyl phosphate + L-aspartate = N-carbamoyl-L-aspartate + phosphate + H(+) [RHEA:20013]
  Function: Catalyzes the condensation of carbamoyl phosphate and aspartate to form carbamoyl aspartate and inorganic phosphate, the committed step in the de novo pyrimidine nucleotide biosynthesis pathway.
  Evidence for the pathway: by sequence model

Sub-pathway: UMP from orotate
Step 1 of 2: Orotate phosphoribosyltransferase, gene pyrE (Pars_1693), UniProt A4WLH7, EC 2.4.2.10
  orotidine 5'-phosphate + diphosphate = orotate + 5-phospho-alpha-D-ribose 1-diphosphate [RHEA:10380]
  Cofactors: Mg(2+)
  Evidence for the pathway: by sequence model

Pathway: UMP biosynthesis via de novo pathway (pyrimidine metabolism) in Pyrobaculum arsenaticum (strain DSM 13514 / JCM 11321 / PZ6).
